Relations of Homo sapiens PIM1 in HumanCyc, through Pathway Commons
The pairs below are inferred automatically from reactions and complexes. Any citations are for those, not for the pair itself.

PIM1 catalyses a step that follows the step catalysed by OGA [PMID 11788610].